Reaction: S-adenosyl-L-homocysteine + a 5'-end (N(7)-methyl 5'-triphosphoguanosine)-(2'-O-methyl-ribonucleoside)-(2'-O-methyl-ribonucleotide) in mRNA = a 5'-end (N(7)-methyl 5'-triphosphoguanosine)-(2'-O-methyl-ribonucleoside)-(ribonucleotide) in mRNA + S-adenosyl-L-methionine
Not balanced or not checked.
Compounds:
- S-adenosyl-L-homocysteine (MNXM1102167; chebi:57856), C14H20N6O5S, charge 0, SMILES NC1=NC=NC2=C1N=CN2[C@@H]1O[C@H](CSCC[C@H]([NH3+])C(=O)[O-])[C@@H](O)[C@H]1O
- a 5'-end (N(7)-methyl 5'-triphosphoguanosine)-(2'-O-methyl-ribonucleoside)-(2'-O-methyl-ribonucleotide) in mRNA (MNXM1135069; rheaG:17170)
- a 5'-end (N(7)-methyl 5'-triphosphoguanosine)-(2'-O-methyl-ribonucleoside)-(ribonucleotide) in mRNA (MNXM1135068; rheaG:17169)
- S-adenosyl-L-methionine (MNXM1363767; chebi:59789), C15H23N6O5S, charge 1, SMILES C[S+](CC[C@H]([NH3+])C(=O)[O-])C[C@H]1O[C@@H](N2C=NC3=C2N=CN=C3N)[C@H](O)[C@@H]1O

The same reaction in each source database:
- Rhea: a 5'-end (N(7)-methyl 5'-triphosphoguanosine)-(2'-O-methyl-ribonucleoside)-(ribonucleotide) in mRNA + S-adenosyl-L-methionine = a 5'-end (N(7)-methyl 5'-triphosphoguanosine)-(2'-O-methyl-ribonucleoside)-(2'-O-methyl-ribonucleotide) in mRNA + S-adenosyl-L-homocysteine + H(+)

Names: methyltransferase cap2
EC numbers: 2.1.1.296 (methyltransferase cap2)
Source identifiers: Rhea 67024
MetaNetX MNXR194700
